A biosynthetic gene cluster
Organism: Streptomyces olindensis (NCBI taxon 358823)
Biosynthetic class: ribosomal, RiPP
Locus: JJOH01000097.1, positions 42653-46158
Annotation: completeness unknown, quality questionable.

Genes, in cluster order
DF19_05060 (KDN73296.1; 611 aa, + strand): asparagine synthetase. predicted role: biosynthetic; domains Asn_synthase
DF19_05065 (KDN73297.1; 83 aa, + strand): hypothetical protein. predicted role: biosynthetic, additional; domains Stand_Alone_Lasso_RRE, Lasso_Fused_RRE, PF05402, PqqD_RRE
DF19_05070 (KDN73298.1; 143 aa, + strand): hypothetical protein. predicted role: biosynthetic; domains PF13471
DF19_05075 (KDN73299.1; 180 aa, + strand): membrane protein

References: PMID 28244986

This cluster makes anantin C (MIBiG BGC0001507).

Compounds
anantin C